Reaction: 2 L-proline (MNXM114) + L-glutamine (MNXM37) = Prolyl-Glutaminyl-Proline (MNXM744854) + 2 H2O (WATER)
Mass and charge balanced.
Compounds:
- L-proline (MNXM114; chebi:60039), C5H9NO2, charge 0, SMILES O=C([O-])[C@@H]1CCC[NH2+]1
- L-glutamine (MNXM37; chebi:58359), C5H10N2O3, charge 0, SMILES NC(=O)CC[C@H]([NH3+])C(=O)[O-]
- Prolyl-Glutaminyl-Proline (MNXM744854; biggM:proglnpro), C15H24N4O5, charge 0, SMILES NC(=O)CC[C@H](NC(=O)C1CCCN1)C(=O)N1CCC[C@H]1C(=O)O
- H2O (WATER; mnx:WATER), H2O, charge 0, SMILES [H]O[H]

The same reaction in each source database:
- BiGG: L-Glutamine + 2 L-Proline = 2 H2O H2O + Prolyl-Glutaminyl-Proline
- VMH: 2 Water + Prolyl-Glutaminyl-Proline => L-glutamine + 2 L-proline

Names: Metabolism (Formation/Degradation) of ProGlnPro

Source identifiers: BiGG PROGLNPROr, VMH PROGLNPROr
MetaNetX MNXR162338
